MNXR178328: RXN-9266.c

Reaction: caffeic acid = 5-O-[(E)-caffeoyl]-shikimate
Not balanced or not checked.
Compounds:
- caffeic acid (MNXM1370996; chebi:36281), C9H8O4, charge 0, SMILES O=C(O)C=CC1=CC(O)=C(O)C=C1
- 5-O-[(E)-caffeoyl]-shikimate (MNXM4499; chebi:91005), C16H15O8, charge -1, SMILES O=C(/C=C/C1=CC=C(O)C(O)=C1)O[C@@H]1CC(C(=O)[O-])=C[C@@H](O)[C@H]1O

The same reaction in each source database:
- ModelSEED rxn28467 (RXN-9266.c): caffeoylshikimate = CAFFEATE
